MNXR169364: reaction in the MetaNetX namespace

Reaction: 2 oxidized [2Fe-2S]-[ferredoxin] (MNXM1089881) + 2'-hydroxy-2-oxospirilloxanthin (MNXM147737) + H2O (WATER) = 2 reduced [2Fe-2S]-[ferredoxin] (MNXM1089882) + 2-oxospirilloxanthin (MNXM5487) + O2 (MNXM735438)
Not balanced or not checked.
Compounds:
- oxidized [2Fe-2S]-[ferredoxin] (MNXM1089881; rheaG:10000)
- 2'-hydroxy-2-oxospirilloxanthin (MNXM147737; chebi:91229), C42H58O4, charge 0, SMILES COC(C)(C)C(=O)/C=C/C(C)=C/C=C/C(C)=C/C=C/C(C)=C/C=C/C=C(C)/C=C/C=C(C)/C=C/C=C(C)/C=C/C(O)C(C)(C)OC
- H2O (WATER; mnx:WATER), H2O, charge 0, SMILES [H]O[H]
- reduced [2Fe-2S]-[ferredoxin] (MNXM1089882; rheaG:10001)
- 2-oxospirilloxanthin (MNXM5487; chebi:64792), C42H58O3, charge 0, SMILES COC(C)(C)C/C=C/C(C)=C/C=C/C(C)=C/C=C/C(C)=C/C=C/C=C(C)/C=C/C=C(C)/C=C/C=C(C)/C=C/C(=O)C(C)(C)OC
- O2 (MNXM735438; chebi:15379), O2, charge 0, SMILES O=O

The same reaction in each source database:
- Rhea 49352: 2-oxospirilloxanthin + 2 reduced [2Fe-2S]-[ferredoxin] + O2 + 2 H(+) = 2'-hydroxy-2-oxospirilloxanthin + 2 oxidized [2Fe-2S]-[ferredoxin] + H2O
